Relations of Homo sapiens FBXO43 in PhosphoSitePlus, through Pathway Commons

FBXO43 has its phosphorylation controlled by CAMK2A [PMID 16407128].